OptFlux repository model iAK692: Glycine and Serine Metabolism
Organism: an organism that the file does not name
9 reactions and 10 genes.

1. SP0134, EC 3.1.3.3
   3-phospho-serine + H2O => L-serine + phosphate  (cytosol)
   Genes: SPLC1_S533530

2. SP0131, EC 4.3.1.17
   L-serine <=> pyruvate + NH4+  (cytosol)
   Genes: SPLC1_S340090 or SPLC1_S081830

3. SP0135, EC 2.1.2.1
   5,10-methylene-THF + glycine + H2O <=> L-serine + tetrahydrofolate  (cytosol)
   Genes: SPLC1_S360760

4. SP0421, EC 2.6.1.45
   glyoxylate + L-serine => hydroxypyruvate + glycine  (cytosol)
   Genes: SPLC1_S101340 Closed in the default model.

5. SP0580, EC 1.4.4.2
   H-protein-(lipoyl)lysine + glycine => H-protein-S-(aminomethyldihydrolipoyl)lysine + CO2  (cytosol)
   Genes: SPLC1_S200660 Closed in the default model.

6. SP0581, EC 2.1.2.10
   H-protein-S-(aminomethyldihydrolipoyl)lysine + tetrahydrofolate => H-protein-(dihydrolipoyl)lysine + 5,10-methylene-THF + NH4+  (cytosol)
   Genes: SPLC1_S101860 Closed in the default model.

7. SP0582, EC 1.8.1.4
   H-protein-(dihydrolipoyl)lysine + NAD+ => H-protein-(lipoyl)lysine + NADH + H+  (cytosol)
   Genes: SPLC1_S520390 Closed in the default model.

8. SP0142, EC 2.7.1.31
   glycerate + ATP => 3-phosphoglycerate + ADP + H+  (cytosol)
   Genes: SPLC1_S530030

9. SP0132, EC 1.1.1.95
   3-phosphoglycerate + NAD+ => 3-phospho-hydroxypyruvate + NADH + H+  (cytosol)
   Genes: SPLC1_S240360